Organism: Escherichia coli K-12 MG1655
Source: RegulonDB 14.5
Location: 10830-11315, forward strand
Promoter sequences: the transcription start is the capital letter

Genes in order:
1. mbiA (b0012): uncharacterized protein MbiA

Transcription units:
- mbiA, from promoter htgAp1 (sigma32), start -186 from mbiA, sequence gtggggcagtgtctacgatcttttgaggggaaaatgaaaattttccccggtttccggtatCagacctgagtggcgctaacc. Strong evidence, PMID 8478327.
- mbiA, from promoter htgAp2, start -187 from mbiA, sequence agtggggcagtgtctacgatcttttgaggggaaaatgaaaattttccccggtttccggtaTcagacctgagtggcgctaac. Strong evidence, PMID 8478327.

Operon: htgA
